Compound: 3,6-Dichloropyridine-2,5-dione
KEGG compound C22283

## Properties
Formula: C5HCl2NO2
Exact mass: 176.9384
Mol weight: 177.9729

## Reactions
3,5,6-Trichloropyridin-2-ol + FADH2 + Oxygen <=> 3,6-Dichloropyridine-2,5-dione + Cl- + FAD + H2O (R12617, EC 1.14.14.172)
